Regulon: CUC1 regulon
Species: Arabidopsis thaliana
Database: ATRM (Arabidopsis Transcriptional Regulatory Map)
Regulator gene: AT3G15170, NAC (No Apical Meristem) domain transcriptional regulator superfamily protein

Activated targets (6):
- KNAT6 (AT1G23380), homeobox protein knotted-1-like 6: PMID 16798887
- LAS (AT1G55580), GRAS family transcription factor: PMID 17122068, 18346190
- BUM1 (AT1G62360), KNOX/ELK homeobox transcription factor: PMID 12610213, 20409270, 14617069, 15882589, 10079219, 16139212, 12011335
- CUC3 (AT1G76420), NAC (No Apical Meristem) domain transcriptional regulator superfamily protein: PMID 12837947
- LSH3 (AT2G31160), LIGHT-DEPENDENT SHORT HYPOCOTYLS-like protein (DUF640): PMID 21435050
- LSH4 (AT3G23290), LIGHT-DEPENDENT SHORT HYPOCOTYLS-like protein (DUF640): PMID 21435050
